Relations of Homo sapiens EGFL8 in Comparative Toxicogenomics Database, through Pathway Commons
Gene-to-gene relations here were derived automatically, often by joining two papers through a shared chemical. They need not mean that one gene acts on the other.

EGFL8 is affected by Arsenic [PMID 25304211]; CGP 52608 [PMID 28238834]; Licochalcone B [PMID 33647349]; panobinostat [PMID 26272509]; paracetamol [PMID 29067470, 33387578]; polychlorobiphenyl [PMID 21334430]; sunitinib [PMID 31533062]; trichostatin A [PMID 24935251, 26272509]; valproic acid [PMID 25979313].
EGFL8 is in a complex with RORA.